WDR62 (Homo sapiens): relations recorded in Comparative Toxicogenomics Database
Gene-to-gene relations here were derived automatically, often by joining two papers through a shared chemical. They need not mean that one gene acts on the other.

WDR62 has its expression controlled by IFNA1 [PMID 20370541]; IFNA13 [PMID 20370541].
WDR62 has its state changed by AQP7 [PMID 11972053, 32406909]; AQP9 [PMID 11972053, 19341753, 32406909]; AS3MT [PMID 28537708, 32406909]; CTSL [PMID 23968587, 32406909]; GSTO1 [PMID 16930657, 32406909]; PNP [PMID 12928150, 19248796, 32406909]; SLCO1B1 [PMID 16479312, 32406909].
WDR62 is affected by Aflatoxin B2 alpha [PMID 30157460]; CGP 52608 [PMID 28238834]; FR900359 [PMID 37730182]; N(alpha)-methyl-L-tryptophan [PMID 31054353]; N-methyl-4-phenylpyridinium [PMID 24810058]; Resveratrol [PMID 23557933]; aflatoxin B1 [PMID 22100608, 27153756, 30157460]; aristolochic acid A [PMID 33212167]; arsenite(3-) [PMID 23341463, 32406909]; benzo[a]pyrene [PMID 32234424]; benzo[e]pyrene [PMID 30157460]; bisphenol A [PMID 28196854, 29275510, 34947998, 38074096]; caffeine [PMID 35688186]; calcitriol [PMID 21592394]; cisplatin [PMID 27392435]; coumarin [PMID 35688186]; diallyl trisulfide [PMID 34995734]; dicrotophos [PMID 28302478]; dioxygen [PMID 26516004]; doxorubicin [PMID 29803840]; glycidyl methacrylate [PMID 36641056]; lead(0) [PMID 28903495]; methapyrilene [PMID 30157460]; paracetamol [PMID 22230336, 33387578]; perfluorooctanoic acid [PMID 36326898].
WDR62 is affected by potassium dichromate [PMID 23718831]; quercetin [PMID 35688186]; silicon dioxide [PMID 25895662]; sodium arsenite [PMID 29301061, 34032870]; sunitinib [PMID 31533062]; testosterone [PMID 21592394]; zidovudine [PMID 20370541].
WDR62 is in a complex with G3BP1; RORA.